PTEN/PI3K/AKT pathway
Pectolinarigenin inhibits non-small cell lung cancer progression by regulating the PTEN/PI3K/AKT signaling pathway. Fei Xu, et al. Oncol Rep. 2018 Dec;40(6):3458-3468. PMC6196644, F7

Schematic diagram of Pec-induced proliferation, apoptosis, migration and invasion in NSCLC cells through the PTEN/PI3K/AKT pathway. Specific critical pathways have been omitted for clarity. Pec, pectolinarigenin; NSCLC, non-small cell lung cancer; PTEN, phosphatase and tensin homolog; PI3K, phosphoinositide 3-kinase; AKT, protein kinase B.
